MNXR195897: reaction in the MetaNetX namespace

Reaction: Horhammericine = (-)-tabersonine
Not balanced or not checked.

The same reaction in each source database:
- KEGG R05868: Tabersonine <=> Horhammericine
